Organism: Homo sapiens

Subunits
Serine/threonine-protein kinase OSR1 (OXSR1, UniProt O95747), EC 2.7.11.1. Regulates downstream kinases in response to environmental stress. May also have a function in regulating the actin cytoskeleton
Serine/threonine-protein kinase WNK1 (WNK1, UniProt Q9H4A3), EC 2.7.11.1. Controls sodium and chloride ion transport by inhibiting the activity of WNK4, potentially by either phosphorylating the kinase or via an interaction between WNK4 and the autoinhibitory domain of WNK1. WNK4 regulates the activity of the thiazide- sensitive Na-Cl cotransporter, SLC12A3, by phosphorylation. WNK1 may also play a role in actin cytoskeletal reorganization

Enzyme or complex: WNK1-OSR1 complex